pyridoxine 5-dehydrogenase
Rhea reaction RHEA:14497

Enzyme classification: EC 1.1.99.9, pyridoxine 5-dehydrogenase
Equation: pyridoxine + A = isopyridoxal + AH2
Participants:
- pyridoxine: CHEBI:16709; formula C8H11NO3, charge 0; SMILES Cc1ncc(CO)c(CO)c1O
- A [hydrogen acceptor]: CHEBI:13193; formula R, charge 0; SMILES *
- isopyridoxal: CHEBI:17889; formula C8H9NO3, charge 0; SMILES Cc1ncc(C=O)c(CO)c1O
- AH2 [hydrogen donor]: CHEBI:17499; formula H2R, charge 0; SMILES [H]*[H]
Reaction SMILES (left to right): CC1=C(O)C(CO)=C(CO)C=N1.*>>CC1=C(O)C(CO)=C(C=O)C=N1.[H]*[H]
Status: approved, chemically balanced.
Gene Ontology function: GO:0050238 pyridoxine 5-dehydrogenase activity
Cross-references: MetaCyc PYRIDOXINE-5-DEHYDROGENASE-RXN; KEGG R07154

Literature: PMID:5769992
